Relations of Homo sapiens KCNK16 in HumanCyc, through Pathway Commons
These relations were computed from reaction records, so a cited paper may support only one of the underlying steps.

KCNK16 catalyses a step that follows the step catalysed by ATP1A1 [PMID 2430951, 2477373, 2559024, 2838329, 8798450, 8918259 and 64 more]; ATP1A2 [PMID 2430951, 2477373, 2559024, 2838329, 8798450, 8918259 and 64 more]; ATP1A3 [PMID 2430951, 2477373, 2559024, 2838329, 8798450, 8918259 and 64 more]; ATP1A4 [PMID 2430951, 2477373, 2559024, 2838329, 8798450, 8918259 and 64 more]; ATP1B1 [PMID 2430951, 2477373, 2559024, 2838329, 8798450, 8918259 and 64 more]; ATP1B2 [PMID 2430951, 2477373, 2559024, 2838329, 8798450, 8918259 and 64 more]; ATP1B3 [PMID 2430951, 2477373, 2559024, 2838329, 8798450, 8918259 and 64 more]; FXYD2 [PMID 2430951, 2477373, 2559024, 2838329, 8798450, 8918259 and 64 more]; NKAIN1; NKAIN2; NKAIN3; NKAIN4.
KCNK16 catalyses a step that precedes the step catalysed by ATP1A1 [PMID 2430951, 2477373, 2559024, 2838329, 8798450, 8918259 and 64 more]; ATP1A2 [PMID 2430951, 2477373, 2559024, 2838329, 8798450, 8918259 and 64 more]; ATP1A3 [PMID 2430951, 2477373, 2559024, 2838329, 8798450, 8918259 and 64 more]; ATP1A4 [PMID 2430951, 2477373, 2559024, 2838329, 8798450, 8918259 and 64 more]; ATP1B1 [PMID 2430951, 2477373, 2559024, 2838329, 8798450, 8918259 and 64 more]; ATP1B2 [PMID 2430951, 2477373, 2559024, 2838329, 8798450, 8918259 and 64 more]; ATP1B3 [PMID 2430951, 2477373, 2559024, 2838329, 8798450, 8918259 and 64 more]; FXYD2 [PMID 2430951, 2477373, 2559024, 2838329, 8798450, 8918259 and 64 more]; NKAIN1; NKAIN2; NKAIN3; NKAIN4.
KCNK16 controls transport of the chemical potassium(1+) [PMID 9023774, 9230439, 9452476, 9831708, 10025409, 10219239 and 51 more].